Polypeptide chain elongation in Ureaplasma urealyticum serovar 10 (strain ATCC 33699 / Western)

Class: Protein biosynthesis

Member: Elongation factor P, gene efp (UUR10_0295), UniProt B5ZBA7
  Location: Cytoplasm
  Function: Involved in peptide bond synthesis. Stimulates efficient translation and peptide-bond synthesis on native or reconstituted 70S ribosomes in vitro. Probably functions indirectly by altering the affinity of the ribosome for aminoacyl-tRNA, thus increasing their reactivity as acceptors for peptidyl transferase.
  Evidence for the pathway: by sequence model
